Automatic matches of the figure's words to Homo sapiens gene names (unchecked): FGFR3, CHAT

Caption: Anti-inflammatory neural circuits elicited by the stimulation of the efferent vagus nerve. In the cholinergic anti-inflammatory pathway, stimulation of the efferent vagus nerve appears to transmit a signal to the splenic nerve, although a direct connection between the efferent vagus and splenic nerves remains controversial. Norepinephrine (NE), released from splenic nerve terminals, interacts with β2-adrenergic receptors expressed on choline acetyltransferase (ChAT)-positive (acetylcholine-producing) T cells in the spleen, which leads to the release of acetylcholine (ACh) from these cells. Subsequently, ACh binds to α7 nicotinic acetylcholine receptors (α7nAChRs) expressed on macrophages, resulting in the suppressed production of pro-inflammatory cytokines by macrophages and suppressed inflammation. This pathway has been demonstrated in many inflammatory disease models, including endotoxemia, colitis, and acute kidney injury (AKI). Another anti-inflammatory circuit involves a direct interaction between ACh released from the myenteric nerve and α7nAChRs expressed on muscularis macrophages of the intestine in postoperative ileus. Vagus nerve stimulation (VNS) causes phenotypic changes in peritoneal macrophages toward anti-inflammation, and adoptive transfer of these macrophages confers protection from AKI, which requires the spleen. The mechanism underlying changes in the phenotype of peritoneal macrophages after VNS and interaction of peritoneal macrophages with immune cells in the spleen remains unclear. CNS, central nervous system.
Paper: Cross-talk between the nervous system and the kidney. Shinji Tanaka, et al. Kidney Int. ;97(3):466-476. PMC7039752, Figure 2
Pathway figure: Anti-inflammatory neural circuits elicited by the stimulation of the efferent vagus nerve
